tRNA-Containing-N2-Dimethylgua-26-Gua27 (cpd28557) in ModelSEED biochemistry

formula C22H26N10O18P3R2, charge -3; SMILES *OP(=O)([O-])OC[C@H]1O[C@@H](n2cnc3c(=O)[nH]c(N(C)C)nc32)[C@H](O)[C@@H]1OP(=O)([O-])OC[C@H]1O[C@@H](n2cnc3c(=O)[nH]c(N)nc32)[C@H](O)[C@@H]1OP(=O)([O-])O*

Synonyms: an N2 dimethylguanine26/guanine27 in tRNA

MetaCyc tRNA-Containing-N2-Dimethylgua-26-Gua27

Formed in:
- S-Adenosyl-L-methionine + tRNA-Containing-N2-Methylgua-26-Gua27 <=> S-Adenosyl-homocysteine + H+ + tRNA-Containing-N2-Dimethylgua-26-Gua27 (rxn22837, EC 2.1.1.215)
Consumed in:
- S-Adenosyl-L-methionine + tRNA-Containing-N2-Dimethylgua-26-Gua27 <=> S-Adenosyl-homocysteine + H+ + tRNA-Containing-N2-Dimetgua-26-MeGua27 (rxn22838, EC 2.1.1.215)